Equation: a monosubstituted aliphatic (S)-hydroxynitrile = an aldehyde + hydrogen cyanide
Left side:
- a monosubstituted aliphatic (S)-hydroxynitrile [monosubstituted aliphatic (S)-cyanohydrin]: CHEBI:140596; formula C2H2NOR, charge 0; SMILES *[C@H](O)C#N
Right side:
- an aldehyde [aldehyde]: CHEBI:17478; formula CHOR, charge 0; SMILES *C=O
- hydrogen cyanide: CHEBI:18407; formula CHN, charge 0; SMILES C#N
Reaction SMILES (left to right): *[C@H](O)C#N>>*C([H])=O.C#N
Status: approved, chemically balanced.
General form of 11 reaction(s):
- propanal + hydrogen cyanide = (2S)-2-hydroxybutanenitrile (RHEA:77395)
- pentanal + hydrogen cyanide = (2S)-2-hydroxyhexanenitrile (RHEA:77399)
- 2-methylpropanal + hydrogen cyanide = (2S)-2-hydroxy-3-methylbutanenitrile (RHEA:77403)
- 2,2-dimethylpropanal + hydrogen cyanide = (2S)-2-hydroxy-3,3-dimethylbutanenitrile (RHEA:77407)
- acrolein + hydrogen cyanide = (2S)-2-hydroxybut-3-enenitrile (RHEA:77411)
- (2E)-but-2-enal + hydrogen cyanide = (2S,3E)-2-hydroxypent-3-enenitrile (RHEA:77415)
- (E)-hex-2-enal + hydrogen cyanide = (2S,3E)-2-hydroxyhept-3-enenitrile (RHEA:77419)
- cyclohexanecarbaldehyde + hydrogen cyanide = (2S)-2-cyclohexyl-2-hydroxyacetonitrile (RHEA:77423)
- butanal + hydrogen cyanide = (2S)-2-hydroxypentanenitrile (RHEA:77523)
- hexanal + hydrogen cyanide = (2S)-2-hydroxyheptanenitrile (RHEA:77527)
- nonanal + hydrogen cyanide = (2S)-2-hydroxydecanenitrile (RHEA:77531)

Enzymes curated in Swiss-Prot (2 proteins, 2 organisms):
- Hevea brasiliensis (Para rubber tree) (Siphonia brasiliensis): HNL (P52704; experimental)
- Manihot esculenta (Cassava) (Jatropha manihot): HNL (P52705; experimental)

Literature: PMID:19006143, PMID:18540112, PMID:18524775, PMID:12616635, PMID:17250917, PMID:15299689, PMID:18204865

Enzyme classification: EC 4.1.2.47, (S)-hydroxynitrile lyase
Gene Ontology function: GO:0052891 aliphatic (S)-hydroxynitrile lyase activity
Cross-references: MetaCyc RXN-11731; KEGG R01409
Rhea entry RHEA:56588.
